2,4-Dichlorophenol Biodegradation: biotransformation pathway (enviPath, community package)

2,4-Dichlorophenol is a chlorinated phenolic compound used in the production of herbicides, antiseptics, and other industrial chemicals. Due to its widespread use and resistance to degradation, it often accumulates in soil and water, posing environmental and health risks. Several bacterial species have been identified that can degrade 2,4-dichlorophenol, utilizing it as a carbon and energy source. The degradation typically proceeds through either aerobic or anaerobic pathways, involving specific enzymes that catalyze each step.

Under aerobic conditions, 2,4-dichlorophenol os hydroxylated by phenol hydroxylase to form chlorocatechol derivatives. The chlorocatechol undergoes ring cleavage via catechol 1,2-dioxygenase and catechol dioxygenase, leading to the formation of intermediates that enter the TCA cycles. Felisha et al, 2020

Under anaerobic conditions, 2,4-dichlorophenol is dechlorinated to form 4-chlorophenol. 4-chlorophenol is further dechlorinated to phenol. Phenol is carboxylated to form benzoate. Benzoate is degraded via acetate to methane and carbon dioxide. Zhang et al, 1990

Transformation steps:
1. 2,4-Dichlorophenol (C1=C(C=C(C(=C1)O)Cl)Cl) => 4-Chlorophenol (C1=C(C=CC(=C1)O)Cl)
2. 3,5-Dichlorocatechol (C1=C(C(=C(C=C1Cl)O)O)Cl) => C(=C(\CO)/Cl)/C(=C(/C(=O)O)\O)/Cl
3. 4-Chlorocatechol (C1=C(C=C(C(=C1)O)O)Cl) => Catechol (C1=CC(=C(C=C1)O)O)
4. 4-Chlorocatechol (C1=C(C=C(C(=C1)O)O)Cl) => C(=C(\CO)/Cl)/C=C(/C(=O)O)\O
5. 4-Chlorocatechol (C1=C(C=C(C(=C1)O)O)Cl) => 2-Chloro-cis,cis-muconate (C(=C/C(=O)[O-])/C=C(\C(=O)[O-])/Cl)
6. 4-Chlorophenol (C1=C(C=CC(=C1)O)Cl) => 1,2,4-Benzenetriol (C1=C(C=C(C(=C1)O)O)O)
7. 4-Chlorophenol (C1=C(C=CC(=C1)O)Cl) => Phenol (C1=CC=C(C=C1)O)
8. Catechol (C1=CC(=C(C=C1)O)O) => Pyrogallol (C1=CC(=C(C(=C1)O)O)O)
9. C(=C(\CO)/Cl)/C=C(/C(=O)O)\O => C(=C\CO)/C=C(/C(=O)O)\O
10. 2-Chloro-cis,cis-muconate (C(=C/C(=O)[O-])/C=C(\C(=O)[O-])/Cl) => cis-4-Carboxymethylenebut-2-en-4-olide (C/1=CC(=O)O\C1=C\C(=O)[O-])
11. 1,2,4-Benzenetriol (C1=C(C=C(C(=C1)O)O)O) => C(=C/C(=O)O)/C(=O)CC(=O)O
12. cis-4-Carboxymethylenebut-2-en-4-olide (C/1=CC(=O)O\C1=C\C(=O)[O-]) => C(=C/C(=O)O)/C(=O)CC(=O)O
13. C(=C/C(=O)O)/C(=O)CC(=O)O => C(CC(=O)O)C(=O)CC(=O)O